Ascorbic Acid
Echis carinatus, Comparative Toxicogenomics Database, MeSH D001205

Effects on cell and tissue processes:
- Ascorbic Acid results in increased negative regulation of metallopeptidase activity, in Venoms (PMID 30276921)
- Ascorbic Acid inhibits the reaction [Viper Venoms results in increased proteolysis], in Venoms (PMID 30276921)
